L-tryptophan biosynthesis in Cytophaga hutchinsonii (strain ATCC 33406 / DSM 1761 / CIP 103989 / NBRC 15051 / NCIMB 9469 / D465)

Class: Amino-acid biosynthesis

Sub-pathway: L-tryptophan from chorismate
Step 2 of 5: Anthranilate phosphoribosyltransferase, gene trpD (CHU_3292), UniProt Q11PY2, EC 2.4.2.18
  N-(5-phospho-beta-D-ribosyl)anthranilate + diphosphate = 5-phospho-alpha-D-ribose 1-diphosphate + anthranilate [RHEA:11768]
  Cofactors: Mg(2+)
  Function: Catalyzes the transfer of the phosphoribosyl group of 5-phosphorylribose-1-pyrophosphate (PRPP) to anthranilate to yield N-(5'-phosphoribosyl)-anthranilate (PRA).
  Evidence for the pathway: by sequence model
